CLN3 (SGD:S000000038)
Organism: Saccharomyces cerevisiae S288C
Type: Gene Ontology causal activity model

Annotated activities:
- CLN3 has cyclin-dependent protein serine/threonine kinase regulator activity [mutant phenotype: PMID 8387915]
- CLN3 acts in regulation of transcription by RNA polymerase II (part of G1/S transition of mitotic cell cycle) [genetic interaction: PMID 19823668]
- CLN3 acts in vacuole fusion, non-autophagic [direct assay: PMID 14573462]
- CLN3 acts in vacuole organization [mutant phenotype: PMID 14573462]
- CLN3 acts in traversing start control point of mitotic cell cycle [genetic interaction: PMID 2147225]
Other statements:
- CLN3 (located in nucleus) [direct assay: PMID 10611233]